Reaction: S-adenosyl-L-homocysteine (MNXM1102167) + H(+) (MNXM1) + rebeccamycin (MNXM5916) = S-adenosyl-L-methionine (MNXM1363767) + 4'-demethylrebeccamycin (MNXM2613)
Mass and charge balanced.
Compounds:
- S-adenosyl-L-homocysteine (MNXM1102167; chebi:57856), C14H20N6O5S, charge 0, SMILES NC1=NC=NC2=C1N=CN2[C@@H]1O[C@H](CSCC[C@H]([NH3+])C(=O)[O-])[C@@H](O)[C@H]1O
- H(+) (MNXM1; mnx:PROTON), H, charge 1, SMILES [H+]
- rebeccamycin (MNXM5916; chebi:135511), C27H21Cl2N3O7, charge 0, SMILES CO[C@H]1[C@H](O)[C@@H](O)[C@H](N2C3=C(Cl)C=CC=C3C3=C4C(=O)NC(=O)C4=C4C5=CC=CC(Cl)=C5NC4=C32)O[C@@H]1CO
- S-adenosyl-L-methionine (MNXM1363767; chebi:59789), C15H23N6O5S, charge 1, SMILES C[S+](CC[C@H]([NH3+])C(=O)[O-])C[C@H]1O[C@@H](N2C=NC3=C2N=CN=C3N)[C@H](O)[C@@H]1O
- 4'-demethylrebeccamycin (MNXM2613; chebi:595389), C26H19Cl2N3O7, charge 0, SMILES O=C1NC(=O)C2=C3C4=CC=CC(Cl)=C4N([C@@H]4O[C@H](CO)[C@@H](O)[C@H](O)[C@H]4O)C3=C3NC4=C(Cl)C=CC=C4C3=C12

The same reaction in each source database:
- KEGG: 4'-O-Demethylrebeccamycin + S-Adenosyl-L-methionine <=> Rebeccamycin + S-Adenosyl-L-homocysteine
- MetaCyc: S-adenosyl-L-methionine + 4'-O-demethylrebeccamycin => H+ + rebeccamycin + S-adenosyl-L-homocysteine
- Rhea: 4'-demethylrebeccamycin + S-adenosyl-L-methionine = rebeccamycin + S-adenosyl-L-homocysteine + H(+)
- ModelSEED: S-Adenosyl-L-methionine + 4'-O-Demethylrebeccamycin = S-Adenosyl-homocysteine + H+ + Rebeccamycin

Names: S-adenosyl-L-methionine:demethylrebeccamycin-D-glucose O-methyltransferase; R09569; RebM; demethylrebeccamycin-D-glucose O-methyltransferase
EC numbers: 2.1.1.164 (demethylrebeccamycin-D-glucose O-methyltransferase)
Source identifiers: KEGG R09569, MetaCyc RXN-10847, Rhea 27353, ModelSEED rxn16413
MetaNetX MNXR112986
